Pathway figure: Necroptosis in disease and treatment
Paper: The role of necroptosis in disease and treatment. Xiaoxiao Liu, et al. MedComm (2020). 2021 Dec;2(4):730-755. PMC8706757, F2
Text mining of the figure suggests these Homo sapiens genes: TAB2, TAB3, C2, TRAF5, TRAF2, TRADD, CYLD, FADD, FAS, RIPK1, MLKL, RIPK3, TLR3, TLR4

Caption: Signaling pathway of cell survival, apoptosis, and necroptosis. Necroptosis occurs when the death receptor tumor necrosis factors such as TNFR1, TNFR2, and FAS bind their own death receptor ligand such as TNF‐α, FasL with a inhibition or blocking‐up in apoptotic pathway. The deubiquitination and release of RIPK1 from TNFR complex I promotes the formation of complex II, which can activate downstream cell apoptosis and necroptosis pathways. To induce necroptosis, RIPK3 can trigger the mPTP by activating CaMK II
